PTDSS2 (Homo sapiens): relations recorded in Recon X
These relations were computed from reaction records, so a cited paper may support only one of the underlying steps.

PTDSS2 catalyses a step that follows the step catalysed by ATP10A [PMID 10198212, 10856717, 11353404]; ATP8A1 [PMID 10198212, 10856717, 11353404]; CEPT1 [PMID 9642289, 10191259, 10893425, 12216837, 12221122, 17132865 and 1 more]; CHPT1; HACD1 [PMID 8602861, 8661012, 10395894, 10721716, 15489334]; HACD2 [PMID 8602861, 8661012, 10395894, 10721716, 15489334]; PHOSPHO1 [PMID 15175005, 19014349]; PLD2 [PMID 11182251]; PSPH [PMID 9188776, 9573387, 9642289, 12213811, 19014349]; PTDSS1 [PMID 19014349]; SELENOI [PMID 9642289, 10191259, 10893425, 12216837, 12221122, 17132865 and 1 more]; SHMT1 [PMID 8505317, 8611185, 9038835, 19014349]; SLC1A4 [PMID 14530974, 19014349]; SLC1A5 [PMID 14530974]; SLC38A1 [PMID 10747860, 10891391, 10930503, 11325958, 11342143, 11414754]; SLC38A2 [PMID 10747860, 10891391, 10930503, 11325958, 11342143, 11414754]; SLC38A4 [PMID 10747860, 10891391, 10930503, 11325958, 11342143, 11414754]; SLC38A5 [PMID 12845534, 19014349]; SLC3A1 [PMID 14770310]; SLC3A2 [PMID 10734121, 10863037, 14770310]; SLC6A14 [PMID 10747860, 10891391, 10930503, 11325958, 11342143, 11414754 and 1 more]; SLC7A10 [PMID 10734121, 10863037, 14770310]; SLC7A5 [PMID 14770309, 14770310]; SLC7A6 [PMID 14770309, 14770310]; SLC7A7 [PMID 14770310].
PTDSS2 catalyses a step that precedes the step catalysed by ATP10A [PMID 10198212, 10856717, 11353404]; ATP8A1 [PMID 10198212, 10856717, 11353404]; CAD [PMID 6469715, 10347152]; CHKA [PMID 9642289, 11044454, 19014349, 19915674]; ETNK1 [PMID 9642289, 11044454, 19014349, 19915674]; ETNK2 [PMID 9642289, 11044454, 19014349, 19915674]; PLD2 [PMID 11182251]; PTDSS1 [PMID 19014349]; SDS [PMID 2674117, 18342636, 19014349]; SHMT1 [PMID 8505317, 8611185, 9038835, 19014349]; SLC1A4 [PMID 14530974]; SLC1A5 [PMID 14530974]; SLC38A5 [PMID 12845534]; SLC3A1; SLC3A2 [PMID 10734121, 10863037, 14770310]; SLC7A10 [PMID 10734121, 10863037, 14770310]; SLC7A5 [PMID 14770309, 14770310]; SLC7A6 [PMID 14770309, 14770310]; SLC7A9; SPTLC1 [PMID 9363775, 19014349]; SPTLC2 [PMID 9363775, 19014349].
PTDSS2 controls consumption of L-serine; ethanolaminium(1+) [PMID 19014349]; phosphatidyl-L-serine; phosphatidylethanolamine [PMID 19014349].
PTDSS2 controls production of L-serine; ethanolaminium(1+) [PMID 19014349]; phosphatidyl-L-serine; phosphatidylethanolamine [PMID 19014349].